Pathway figure: “classic” model of neuronal activity in the cortico-basal ganglia-thalamo-cortical circuit in Parkinson’s disease (PD) according to DeLong  (modified)
Paper: Zona incerta as a therapeutic target in Parkinson’s disease. Krystyna Ossowska. J Neurol. 2020;267(3):591-606. PMC7035310, F1
Automatic matches of the figure's words to Homo sapiens gene names (unchecked): GYPE, EEF1A2, GPI

Caption: A “classic” model of neuronal activity in the cortico-basal ganglia-thalamo-cortical circuit in Parkinson’s disease (PD) according to DeLong [] (modified). Bold arrows indicate activated neuronal pathways, dashed arrows indicate inhibited neuronal pathways. Due to dopaminergic deficiency in PD, the “indirect” GABAergic pathway from the putamen (a part of the striatum) to GPe is disinhibited which results in inhibition of the GABAergic pathway from the GPe to the STN, and disinhibition of the glutamatergic route projecting from the STN to the SNr/GPi. On the other hand, loss of dopamine leads to decreased activation of the “direct” GABAergic pathway projecting from the putamen to the SNr/GPi. Finally, glutamatergic activation of the SNr/GPi prevails over GABAergic inhibition of these structures, which leads to activation of their output GABAergic pathways going to the VA/VL nuclei of the thalamus. As a result, glutamatergic efferents of these thalamic nuclei to the sensorimotor/motor cortex are inhibited. Brain structures: GPe the external segment of the globus pallidus, GPi the internal segment of the globus pallidus, SNr the substantia nigra pars reticulata, STN the subthalamic nucleus, VA/VL ventroanterior/ventrolateral nuclei of the thalamus. Neuronal pathways: GABA GABAergic pathway, GLU glutamatergic pathway
